ethanolamine transporter
KEGG ortholog K04023
Symbol: eutH

[Functional classification]
  KEGG Orthology (KO) > Not Included in Pathway or Brite > Unclassified: metabolism > Amino acid metabolism

[Genes in model organisms]
  Escherichia coli K-12 MG1655: eutH
  Bacillus subtilis subsp. subtilis 168: yxeR
  Pseudomonas aeruginosa PAO1: PA1491

[Cross-references]
  COG: COG3192

[References]
  Kofoid E et al. The 17-gene ethanolamine (eut) operon of Salmonella typhimurium encodes five homologues of carboxysome shell proteins. J Bacteriol 181:5317-29 (1999) PMID:10464203
